UGA2 (SGD:S000000210)
GO-CAM causal activity model. Organism: Saccharomyces cerevisiae S288C.

Annotated activities:
- UGA2 acts in GABA catabolic process [mutant phenotype: PMID 3888627]
- UGA2 acts in cellular response to oxidative stress [mutant phenotype: PMID 11031268]
- UGA2 acts in GABA shunt [mutant phenotype: PMID 11031268]
- UGA2 has succinate-semialdehyde dehydrogenase [NAD(P)+] activity [mutant phenotype: PMID 3888627]
Other statements:
- UGA2 (located in cytoplasm) [high throughput direct assay: PMID 14562095]
- succinate-semialdehyde dehydrogenase [NAD(P)+] activity